Automatic matches of the figure's words to Homo sapiens gene names (unchecked): EGF, NRG1, EGFR, ERBB4

Caption: NRG1 activates ERBB4 and induces proteolytic cleavage and release of membrane- anchored and soluble forms of the ICD. FL and ICD ERBB4 contribute to SREBP-2 activation through PI3K signaling pathways and, hypothetically, through direct interactions. ERBB4 enhances SREBP-2 cleavage through ERBB kinase activity but independent of AKT and mTORC1 resulting in increased expression of cholesterogenic genes (including HMGCR, HMGCS1, and LDLR) and increased LDL uptake and cholesterol synthesis. EGFR regulates fatty acid synthesis and increases LDLR expression through SREBP-1 (-), so activated EGFR might also regulate cholesterogenesis in parallel with ERBB4.
Paper: Neuregulin-activated ERBB4 induces the SREBP-2 cholesterol biosynthetic pathway and increases low-density lipoprotein uptake. Jonathan W. Haskins, et al. Sci Signal. ;8(401):ra111-ra111. PMC4666504, Figure 7
Pathway figure: Neuregulin-activated ERBB4 induces the SREBP-2 cholesterol biosynthetic pathway and increases low-density lipoprotein uptake
